EC 4.3.1.30: dTDP-4-amino-4,6-dideoxy-D-glucose ammonia-lyase

Class: Lyases (EC 4.-.-.-) > Carbon-nitrogen lyases (EC 4.3.-.-) > Ammonia-lyases (EC 4.3.1.-)
Reaction catalysed:
- dTDP-4-amino-4,6-dideoxy-alpha-D-glucose + AH2 + S-adenosyl-L-methionine = dTDP-3-dehydro-4,6-dideoxy-alpha-D-glucose + 5'-deoxyadenosine + L-methionine + A + NH4(+) + H(+)
Rhea reactions: dTDP-4-amino-4,6-dideoxy-alpha-D-glucose + AH2 + S-adenosyl-L-methionine = dTDP-3-dehydro-4,6-dideoxy-alpha-D-glucose + 5'-deoxyadenosine + L-methionine + A + NH4(+) + H(+) (RHEA:39647)
Comments:
- The enzyme, which is a member of the 'AdoMet radical' (radical SAM) family, is involved in biosynthesis of TDP-alpha-D-desosamine.
- The reaction starts by the transfer of an electron from the reduced form of the enzyme's [4Fe-4S] cluster to S-adenosyl-L-methionine, spliting it into methionine and the radical 5-deoxyadenosin-5'-yl, which attacks the sugar substrate.
Cofactors recorded on its proteins: [4Fe-4S] cluster (1)

Swiss-Prot proteins (1 in 1 organisms):
- Streptomyces venezuelae: desII (Q9ZGH1)
